Functional roles, each with the reactions it catalyses.

Mannitol-1-phosphate 5-dehydrogenase (EC 1.1.1.17)
  rxn00546: NAD + D-mannitol, 1-(dihydrogenphosphate) <=> NADH + H+ + D-fructose-6-phosphate
6-phosphofructokinase (EC 2.7.1.11)
  rxn00545: ATP + D-fructose-6-phosphate <=> ADP + H+ + D-fructose-1,6-bisphosphate
  rxn01343: ATP + Sedoheptulose7-phosphate <=> ADP + H+ + Sedoheptulose 1,7-bisphosphate
  rxn02314: ATP + D-Tagatose 6-phosphate <=> ADP + H+ + D-Tagatose 1,6-biphosphate
6-phosphofructokinase class II (EC 2.7.1.11)
  rxn00545: ATP + D-fructose-6-phosphate <=> ADP + H+ + D-fructose-1,6-bisphosphate
Fructose-bisphosphate aldolase class I (EC 4.1.2.13)
  rxn00786: D-fructose-1,6-bisphosphate <=> Glycerone-phosphate + Glyceraldehyde3-phosphate
  rxn01334: Sedoheptulose 1,7-bisphosphate <=> Glycerone-phosphate + D-Erythrose4-phosphate
Fructose-bisphosphate aldolase class II (EC 4.1.2.13)
  rxn00786: D-fructose-1,6-bisphosphate <=> Glycerone-phosphate + Glyceraldehyde3-phosphate
  rxn01334: Sedoheptulose 1,7-bisphosphate <=> Glycerone-phosphate + D-Erythrose4-phosphate
  rxn01870: D-fructose-1-phosphate <=> Glycerone-phosphate + D-Glyceraldehyde
Fructose-bisphosphate aldolase, archaeal class I (EC 4.1.2.13)
  rxn00786: D-fructose-1,6-bisphosphate <=> Glycerone-phosphate + Glyceraldehyde3-phosphate
Sorbitol-6-phosphate 2-dehydrogenase (EC 1.1.1.140)
  rxn03886: NAD + D-glucitol 6-phosphate <=> NADH + H+ + D-fructose-6-phosphate

These steps belong to the SEED subsystem Hexitol degradation.
Class: Carbohydrates > Sugar alcohols